CCDC85B: pathway-derived functional interactions
Reactome functional interaction network. Organism: Homo sapiens.

CCDC85B is acted on by [expression control] BCL3, CTCF, SIN3A.